Relations of Homo sapiens RIPK2 in NCI Pathway Interaction Database, through Pathway Commons
These relations were computed from reaction records, so a cited paper may support only one of the underlying steps.

RIPK2 controls phosphorylation of STAT4 [PMID 7638186, 7722452, 9153303, 9890938, 11894097, 12023369 and 2 more].
RIPK2 controls transport of STAT4 [PMID 7638186, 7722452, 9153303, 9890938, 11894097, 12023369 and 2 more].